Pathway figure: Scoparone inhibits pancreatic cancer through PI3K/Akt signaling pathway
Paper: Scoparone inhibits pancreatic cancer through PI3K/Akt signaling pathway. Na Li, et al. World J Gastrointest Oncol. 2021 Sep 15;13(9):1164-1183. PMC8465440, F2
Automatic matches of the figure's words to Homo sapiens gene names (unchecked): KCNN3, CBR1, CES1, POR, CTSL, XDH, AURKB, NOS1, PBK, AKT1, PPIG, FLT4, BTK, LYN, PTPN1, ALOX5, MPO, CTSS, TYK2, MAP3K1, MAP3K14, MAP4K4, TEK, TGM2, NQO2, SELE, CA9, MAPKAPK2, IKBKB, NOS3, CAV1, MAPK8, KDR, SYK, EGFR, TYMP, MAPK14, PDGFRB, IGF1R, SRC, HSP90AA1, NUAK1, CTSK, PDE3B, AURKA, PTPRC, ESR2, MAP2K3, BRAF, RPS6KB1, GSK3B, INSR, BACE1, RPS6KA5, MCL1, PIM2, PTPN13, PIM3, CA1, METAP1, CA12, CA4, MAOA, GPR35
Automatic matches of the figure's words to Mus musculus gene names (unchecked): Kcnn3, Cbr1, Por, Ctsl, Xdh, Aurkb, Nos1, Pbk, Akt1, Ppig, Flt4, Btk, Lyn, Ptpn1, Alox5, Mpo, Ctss, Tyk2, Map3k1, Map3k14, Map4k4, Tek, Tgm2, Rock2, Nqo2, Sele, Mapkapk2, Ikbkb, Nos3, Cav1, Mapk8, Kdr, Grm5, Syk, Egfr, Tymp, Mapk14, Ephb4, Pdgfrb, Igf1r, Src, Hsp90aa1, Mapk10, Nuak1, Ctsk, Pde3b, Aurka, Ptprc, Esr2, Map2k3, Braf, Jak1, Ephb3, Rps6kb1, Gsk3b, Insr, Jak2, Bace1, Rps6ka5, Mcl1, Pim2, Ptpn13, Pim3, Metap1, Ntrk3, Maoa, Gpr35

Caption: Protein-protein interaction network of the 83 predicted targets and scoparone inhibits proliferation. A: Protein-protein interaction (PPI) network of the 83 predicted targets through STRING; B: Visualized PPI network of the 83 predicted targets through Cytoscape 3.7.2. Darker nodes indicate higher degree value; C: Expression patterns of the following candidate hub genes: AKT1, MAPK8, and EGFR; the red represents the tumor group and the gray represents the normal group; D and E: IC50 values of scoparone for Capan-2 and SW1990 cells shown by CCK-8 assay; F and G: Scoparone inhibits the proliferation of Capan-2 and SW1990 cells. aP < 0.05, bP < 0.01, cP < 0.001, dP < 0.0001 vs the control group.
